RPL10L (ribosomal protein L10-like)
Signalling relations curated in SPIKE. Organism: Homo sapiens.

Interacts with: MAP3K14 (Y2H) [PMID 14743216, 17145710]